Curated chemical-gene interactions, Comparative Toxicogenomics Database
Organism: Homo sapiens

The compound results in increased expression of mRNA:
- BMP6, CXCL8, EREG, IL1A, IL1B, IL24, MET, PID1, PTGS2, SLC7A11, SLPI, TNFAIP6 (PMID 32816093)

Interactions in context:
- APOE gene polymorphism results in increased susceptibility to the compound (PMID 18239197)
- the compound inhibits the reaction [SLC22A2 protein results in increased uptake of 4-(4-dimethylaminostyryl)-1-methylpyridinium] (PMID 21599003)

Compound: Trihexyphenidyl (MeSH D014282)
